Automatic matches of the figure's words to Homo sapiens gene names (unchecked): HRAS, GDA, SHANK3, ARHGAP32

Paper: PMC9348576
Pathway figure: Products of deregulated genes in Dp(16)1Yey/+ are enriched in proteins linked to glutamate receptor signaling pathway and in proteins involved in an ARC–PSD95 complex linked to ID and intelligence
